Possible Homo sapiens genes, matched automatically to the figure's text: FOXK2, CTNNB1, SOX9, CCND1, AGA

Caption: FOXK2 role as an oncogene in cancer. FOXK2 is transcriptionally regulated by the Sox9 oncogene and promotes proliferation of colorectal cancer cell lines. In this context, FOXK2 interacts with DVL, translocating it to the nucleus, and then promoting Wnt/β-catenin signaling pathway. In agreement, FOXK2 overexpression promotes cell migration and proliferation in hepatocellular carcinoma, which is associated with high levels of Survivin, c-Myc, p27, cyclin D1 and phosphorylated AKT protein expression. A role in cell cycle progression has also been attributed to FOXK2, which is phosphorylated by CDK-cyclin complexes in a cell cycle dependent manner, in a process that induces its degradation and impairs its transcriptional activity following cell division. Box represents associations between FOXK2 and other molecules in studies involving overexpression and inhibition of FOXK2. PI3K, phosphoinositide 3-kinase; AKT, protein kinase B; Cyclin D1, regulator of cell cycle progression; p27, a cell cycle inhibitor; Survivin, a member of the inhibitor of apoptosis proteins (IAPs) family; c-myc, proto-oncogene transcription factor; DVL, Dishevelled; Sox9, the sex-determining region Y box 9; TCF, T-Cell Factor; CDK, cyclin-dependent kinase; CDKN1A, gene encoding p21, a cell cycle inhibitor; P, phosphorylation site.
Paper: FOXK2 Transcription Factor and Its Emerging Roles in Cancer. Gabriela Nestal de Moraes, et al. Cancers (Basel). 2019 Mar;11(3):393. PMC6468357, F4
Pathway figure: FOXK2 role as an oncogene in cancer
